Reaction: Pelargonidin + 2 NADP(+) = (-)-epiafzelechin + 2 NADPH
Not balanced or not checked.
Compounds:
- Pelargonidin (MNXM1369124; seedM:cpd03501), C15H9O5, charge -1, SMILES O=C1C=C([O-])C2=CC(=O)C(C3=CC=C(O)C=C3)OC2=C1
- NADP(+) (MNXM5; chebi:58349), C21H25N7O17P3, charge -3, SMILES NC(=O)C1=CC=C[N+]([C@@H]2O[C@H](COP(=O)([O-])OP(=O)([O-])OC[C@H]3O[C@@H](N4C=NC5=C4N=CN=C5N)[C@H](OP(=O)([O-])[O-])[C@@H]3O)[C@@H](O)[C@H]2O)=C1
- (-)-epiafzelechin (MNXM6488; chebi:31028), C15H14O5, charge 0, SMILES OC1=CC=C([C@H]2OC3=CC(O)=CC(O)=C3C[C@H]2O)C=C1
- NADPH (MNXM738702; chebi:57783), C21H26N7O17P3, charge -4, SMILES NC(=O)C1=CN([C@@H]2O[C@H](COP(=O)([O-])OP(=O)([O-])OC[C@H]3O[C@@H](N4C=NC5=C4N=CN=C5N)[C@H](OP(=O)([O-])[O-])[C@@H]3O)[C@@H](O)[C@H]2O)C=CC1

The same reaction in each source database:
- ModelSEED: 2 NADP + 6 H+ + Pelargonidin = 2 NADPH + epi-Afzelechin

Names: dihydroflavonol 4-reductase (dihydrokaempferol 4-reductase) family (BAN); R_R06541_c; flavan-3-ol:NADP+ oxidoreductase; anthocyanidin reductase [(2R,3R)-flavan-3-ol-forming]
EC numbers: 1.3.1.77 (anthocyanidin reductase [(2R,3R)-flavan-3-ol-forming])
Source identifiers: ModelSEED rxn04396
MetaNetX MNXR197307
